Reaction: Coenzyme A + (R)-2-Ethylmalate <-> H2O + Acetyl-CoA + 2-Oxobutyrate (SABIO-RK)

Mycobacterium tuberculosis: 2-isopropylmalate synthase (EC 2.3.3.13), leuA (P9WQB3). Source: Kinetic and chemical mechanism of alpha-isopropylmalate synthase from Mycobacterium tuberculosis (PMID 16846242).
  - H2O + 2-Oxobutyrate + Acetyl-CoA => Coenzyme A + (R)-2-Ethylmalate; rate law Michaelis-Menten; recombinant; pH 7.4, 25 °C; kcat/Km(2-Oxobutyrate) 8e+05 ± 2500 M^-1 s^-1, kcat 10.7 ± 0.4 s^-1, concentration(unknown compound) 2e-08 M, Km(2-Oxobutyrate) 0.00086 ± 0.00016 M, concentration(Acetyl-CoA) 0.001 M
  - 2-Oxobutyrate + Acetyl-CoA + H2O => Coenzyme A + (R)-2-Ethylmalate; rate law Michaelis-Menten; recombinant; pH 7.4, 25 °C; kcat/Km(Acetyl-CoA) 1.3e+05 ± 4900 M^-1 s^-1, Km(Acetyl-CoA) 5.7e-05 ± 2e-06 M, concentration(unknown compound) 2e-08 M, concentration(2-Oxobutyrate) 0.01 M, kcat 7.6 ± 0.1 s^-1